Organism: Saccharomyces cerevisiae S288C
Source: Saccharomyces Genome Database

Activated targets (4):
- GPG1 (YGL121C), Gpg1p
- XBP1 (YIL101C), Xbp1p
- NCA3 (YJL116C), SUN family protein NCA3
- GAC1 (YOR178C), protein phosphatase regulator GAC1

Targets with no stated sign (4):
- CDC19 (YAL038W), pyruvate kinase CDC19
- PGK1 (YCR012W), phosphoglycerate kinase: nucleic acid binding
- ENO1 (YGR254W), phosphopyruvate hydratase ENO1: electrophoretic mobility shift assay
- ENO2 (YHR174W), phosphopyruvate hydratase ENO2: electrophoretic mobility shift assay

Regulator: RAP1
Regulator gene: YNL216W, DNA-binding transcription factor RAP1
